MNXR161271: Phospholipid: diacylglycerol acyltransferase (16:1(9Z)/20:5(5Z,8Z,11Z,14Z,17Z)/20:5(5Z,8Z,11Z,14Z,17Z))

Reaction: 1,2-Diacyl-sn-glycerol(16:1(9Z)/20:5(5Z,8Z,11Z,14Z,17Z)) (MNXM1091529) + Phosphatidylethanolamine(18:1(9Z)/20:5(5Z,8Z,11Z,14Z,17Z)) (MNXM1093883) = Triacylglycerol (16:1(9Z)/20:5(5Z,8Z,11Z,14Z,17Z)/20:5(5Z,8Z,11Z,14Z,17Z)) (MNXM1094210) + 1-Oleoylglycerophosphoethanolamine (Delta 9) (MNXM9584)
Not balanced or not checked.

The same reaction in each source database:
- BiGG PLDAGAT_HDE_EPA_EPA_PE_13_c (Phospholipid: diacylglycerol acyltransferase (16:1(9Z)/20:5(5Z,8Z,11Z,14Z,17Z)/20:5(5Z,8Z,11Z,14Z,17Z))): 1-Acyl-sn-glycero-3-phosphoethanolamine (n-C18:1) + Triacylglycerol (16:1(9Z)/20:5(5Z,8Z,11Z,14Z,17Z)/20:5(5Z,8Z,11Z,14Z,17Z)) = 1,2-Diacyl-sn-glycerol(16:1(9Z)/20:5(5Z,8Z,11Z,14Z,17Z)) + Phosphatidylethanolamine(18:1(9Z)/20:5(5Z,8Z,11Z,14Z,17Z))
